Proposed model for the modulation of ethanol-induced Nox2 expression by globular adiponectin and its potential role in the suppression of ethanol-induced ROS production in macrophages
Globular Adiponectin Inhibits Ethanol-Induced Reactive Oxygen Species Production through Modulation of NADPH Oxidase in Macrophages: Involvement of Liver Kinase B1/AMP-Activated Protein Kinase Pathway. Mi Jin Kim, et al. Mol Pharmacol. 2014 Sep;86(3):284-296. PMC6067636, F7

Proposed model for the modulation of ethanol-induced Nox2 expression by globular adiponectin and its potential role in the suppression of ethanol-induced ROS production in macrophages. Ethanol treatment induces increase in ROS production in murine macrophages via NADPH oxidase activation, which is composed of various cytosolic and membrane subunits. Ethanol-induced NADPH oxidase activation is accompanied with Nox2 expression through the p38 MAPK/NF-κB pathway. Globular adiponectin treatment results in prevention of ROS production induced by ethanol treatment. The inhibitory effect of gAcrp on ethanol-induced ROS production is mediated by modulation of NADPH oxidase, particularly via inhibition of Nox2 expression. Abrogation of ethanol-induced Nox2 expression by globular adiponectin is mediated through LKB1/AMPK axis signaling mechanisms. LKB1 and AMPK signaling pathway reverted ethanol-induced Nox2 expression, probably via negative regulation of transcriptional activity of NF-κB. Detailed mechanisms underlying inhibition of NF-κB signaling by LKB1/AMPK axis remain to be determined.

Candidate Homo sapiens genes, from OCR of the figure and alias matching: STK11, PRKAA1, PRKAA2, PRKAB1, PRKAB2, PRKAG1, PRKAG2, PRKAG3, CRK, MAPK14, MAPK1, AIMP2, GRAP2, AHSA1, POLDIP2, MAPK11, MAPK12, MAPK13, CYBB, NFKB1
